# Ufm1-specific protease 2
KEGG ortholog K01376
Symbol: UFSP2
EC: 3.4.22.-

Diseases:
- Early infantile epileptic encephalopathy (H00606)
- Beukes hip dysplasia (H01817)
- Spondyloepimetaphyseal dysplasia (H02187)

Functional classification:
- KEGG Orthology (KO) > Brite Hierarchies > Protein families: metabolism > Peptidases and inhibitors
- Peptidases and inhibitors > Cysteine peptidases > Family C78

Genes in model organisms:
- Homo sapiens (human): UFSP2
- Mus musculus (house mouse): Ufsp2
- Drosophila melanogaster (fruit fly): Ufsp2
- Caenorhabditis elegans (nematode): odr-8
- Arabidopsis thaliana (thale cress): AT3G48380
- Rattus norvegicus (rat): Ufsp2
- Danio rerio (zebrafish): ufsp2
- Oryza sativa japonica (Japanese rice): UfSP

Cross-references:
- GO: 0071567

References:
- Kang SH et al. Two novel ubiquitin-fold modifier 1 (Ufm1)-specific proteases, UfSP1 and UfSP2. J Biol Chem 282:5256-62 (2007) PMID:17182609
- Yoo HM et al. Modification of ASC1 by UFM1 is crucial for ERalpha transactivation and breast cancer development. Mol Cell 56:261-74 (2014) PMID:25219498
